Automatic matches of the figure's words to Mus musculus gene names (unchecked): Vdr, gri, Cit

Caption: a. Molecular signaling pathways included in the core regularity network. b. Examples for cross-talks between pathways. Left: Ligated RARα was found to co-immunoprecipitate with ligated GR and to physically interact directly and proposed to be a mechanism for their mutual transcriptional repression. In addition, in vitro studies confirmed that RA abolished GR-mediated glucocorticoid-induced suppression of CRH expression, indicating a negative cross-talk between RARα and GR signaling pathways. Middle: At enzyme level, estrogen sulfotransferase, an enzyme important for the metabolic deactivation of estrogens, is a transcriptional target of GR. Right: Calcium regulates glucocorticoid receptor in mouse corticotrope tumor cells by reversible conversion of the receptor to a non-binding form. See for more details. d. The core molecular network. Transcriptional upregulation/activation by mechanisms such as phosphorylation is represented by activation with green line and arrow. Transcriptional downregulation/deactivation is represented by inhibition with red line and dot. f. Calculated attractors for the core network using Boolean method. c. and e. Calculated attractive basins for the attractors corresponding OVX rats, OVX rats treated with GluSr and control. The normal osteoblast phenotype associates with attractor (4), with ESR(1), GR(0), RAR(0), PPAR(1), VDR(1), GRP120(1), Ca2+ (1), NCOA(1), according to microarray data shown in Figure . The overactive glucocorticoid pathway in OVX is apparent from Figure . The OVX osteoporotic osteoblast phenotype associates with attractor (14), with ESR(0), GR(1), RAR(0), PPAR(1), VDR(0), GRP120(0), Ca2+ (0), NCOA(1). The GluSr treated phenotype associates with attractor (5), ESR(0), GR(0), RAR(1), PPAR(1), VDR(1), GRP130(1), Ca2+ (1), NCOA(1). g. Calculated transition stages after GluSr treatment, representing shortest path of switching from OVX attractor (14) to treated attractor (5). Biologically, Ca2+ activation and GR signaling pathway inhibition are targets for GluSr. h. Calculated transition stages after ovariectomization. Biologically, it presents loss of estrogen signaling and subsequent GR signaling pathway activation. Note that the colors in the barcode of a state used here denote different activated signaling pathways, not the difference of their activity levels.
Paper: Core level regulatory network of osteoblast as molecular mechanism for osteoporosis and treatment. Ruoshi Yuan, et al. Oncotarget. 2016 Jan 26;7(4):3692-3701. PMC4826162, F1
Pathway figure: Core level regulatory network of osteoblast as molecular mechanism for osteoporosis and treatment
